MNXR175994: RXN-11340.c

Reaction: H(+) + dodecanoate + O2 + NADPH = 11-hydroxydodecanoate + NADP(+) + H2O
Mass and charge balanced.
Compounds:
- H(+) (MNXM1; mnx:PROTON), H, charge 1, SMILES [H+]
- dodecanoate (MNXM402; chebi:18262), C12H23O2, charge -1, SMILES CCCCCCCCCCCC(=O)[O-]
- O2 (MNXM735438; chebi:15379), O2, charge 0, SMILES O=O
- NADPH (MNXM738702; chebi:57783), C21H26N7O17P3, charge -4, SMILES NC(=O)C1=CN([C@@H]2O[C@H](COP(=O)([O-])OP(=O)([O-])OC[C@H]3O[C@@H](N4C=NC5=C4N=CN=C5N)[C@H](OP(=O)([O-])[O-])[C@@H]3O)[C@@H](O)[C@H]2O)C=CC1
- 11-hydroxydodecanoate (MNXM22530; chebi:76628), C12H23O3, charge -1, SMILES CC(O)CCCCCCCCCC(=O)[O-]
- NADP(+) (MNXM5; chebi:58349), C21H25N7O17P3, charge -3, SMILES NC(=O)C1=CC=C[N+]([C@@H]2O[C@H](COP(=O)([O-])OP(=O)([O-])OC[C@H]3O[C@@H](N4C=NC5=C4N=CN=C5N)[C@H](OP(=O)([O-])[O-])[C@@H]3O)[C@@H](O)[C@H]2O)=C1
- H2O (WATER; mnx:WATER), H2O, charge 0, SMILES [H]O[H]
EC numbers: 1.14.13.-

The same reaction in each source database:
- ModelSEED rxn21651 (RXN-11340.c): NADPH + O2 + H+ + ddca = H2O + NADP + omega-1 laurate
